Reaction class: C8y-C8y:*-*:C8y+N4y+O2a-C8y+N4y+O5x; N5x-N4x:*-*:C8y+C8y-C8y+C8y; O2a-O5x:S4a-*:C8y-C8y
KEGG reaction class RC03117 (atom-type changes at the reaction centre, the different atoms and the matched atoms)

Substrate-product pairs:
* Renilla luciferin / Luciferyl sulfate

Reactions:
* 3'-Phosphoadenylyl sulfate + Renilla luciferin <=> Adenosine 3',5'-bisphosphate + Luciferyl sulfate (R03138)
